Organism: Bacillus cytotoxicus (strain DSM 22905 / CIP 110041 / 391-98 / NVH 391-98)

Member: Processive diacylglycerol beta-glucosyltransferase, gene ugtP (Bcer98_0433), UniProt A7GKY0, EC 2.4.1.315
  a 1,2-diacyl-3-O-(beta-D-glucopyranosyl)-sn-glycerol + UDP-alpha-D-glucose = a 1,2-diacyl-3-O-(beta-D-Glc-(1->6)-beta-D-Glc)-sn-glycerol + UDP + H(+) [RHEA:39031]
  a 1,2-diacyl-3-O-(beta-D-Glc-(1->6)-beta-D-Glc)-sn-glycerol + UDP-alpha-D-glucose = a 1,2-diacyl-3-O-(beta-D-Glc-(1->6)-beta-D-Glc-(1->6)-beta-D-Glc)-sn-glycerol + UDP + H(+) [RHEA:39027]
  a 1,2-diacyl-sn-glycerol + UDP-alpha-D-glucose = a 1,2-diacyl-3-O-(beta-D-glucopyranosyl)-sn-glycerol + UDP + H(+) [RHEA:17285]
  Location: Cell membrane
  Function: Processive glucosyltransferase involved in the biosynthesis of both the bilayer- and non-bilayer-forming membrane glucolipids. Is able to successively transfer up to three glucosyl residues to diacylglycerol (DAG), thereby catalyzing the formation of beta-monoglucosyl-DAG (3-O-(beta-D-glucopyranosyl)-1,2-diacyl-sn-glycerol), beta-diglucosyl-DAG (3-O-(beta-D-glucopyranosyl-beta-(1->6)-D-glucopyranosyl)-1,2-diacyl-sn-glycerol) and beta-triglucosyl-DAG (3-O-(beta-D-glucopyranosyl-beta-(1->6)-D-glucopyranosyl-beta-(1->6)-D-glucopyranosyl)-1,2-diacyl-sn-glycerol). Beta-diglucosyl-DAG is the predominant glycolipid found in Bacillales and is also used as a membrane anchor for lipoteichoic acid (LTA).
  Evidence for the pathway: by sequence model

Pathway: diglucosyl-diacylglycerol biosynthesis (glycolipid metabolism) in Bacillus cytotoxicus (strain DSM 22905 / CIP 110041 / 391-98 / NVH 391-98).
